# (+)-neomenthol dehydrogenase (SDR1, UniProt Q9M2E2)

Organism: Arabidopsis thaliana
EC: 1.1.1.208

## Reactions catalysed
(-)-Menthone + NADPH + Hydrogen Ion => (+)-Neomenthol + NADP

## Function
(+)-Neomenthol dehydrogenase is an enzyme found in the cytosol that catalyzes a reaction in monoterpenoid biosynthesis whereby (-)-menthone is converted into (+)-neomenthol.